Category: Visual Impairment
Organism: Homo sapiens
Source: DisGeNet, disease

Members (6):
1. ATXN7, CLN6, TSEN2, TSEN34, TSEN54, TTPA